LIPT1 (Homo sapiens): relations recorded in KEGG
The pairs below are inferred automatically from reactions and complexes. Any citations are for those, not for the pair itself.

LIPT1 catalyses a step that follows the step catalysed by AACS; AARS2; ADPRM; AK3; CARNS1; CARS2; DARS1; ENTPD3; FARSA; FHIT; GARS1; HARS2; IARS1; IARS2; KARS1; LARS2; MARS1; NARS1; NUDT12; NUDT2; NUDT5; NUDT9; PARS2; PDE10A; PDE11A.
LIPT1 catalyses a step that follows the step catalysed by PDE1A; PDE1B; PDE1C; PDE2A; PDE3A; PDE3B; PDE4A; PDE4B; PDE4C; PDE4D; PDE5A; PDE6A; PDE6B; PDE6C; PDE6D; PDE6G; PDE6H; PDE7A; PDE7B; PDE8A; PDE8B; PDE9A; RARS1; RARS2; SARS1.
LIPT1 catalyses a step that follows the step catalysed by SARS2; TARS2; VARS1; WARS2; YARS2.
LIPT1 catalyses a step that precedes the step catalysed by CARNS1.